The Uncharacterized Bacterial Protein-14 (UBP14) Family (TC 9.B.268)

Transporter Classification Database family. Class 9: Incompletely Characterized Transport Systems; subclass 9.B: Putative transport proteins.

The Uncharacterized Bacterial Protein-14 (UBP14) Family

This family is a small family with few members. It consists of transmembrane proteins with about 200 - 260 aas and about 7 TMSs. These proteins are found in cultured and unculturable bacterial phyla.